# ubiquitin carboxyl-terminal hydrolase 2
KEGG ortholog K11833
Symbol: USP2
EC: 3.4.19.12

Functional classification:
KEGG Orthology (KO) > Brite Hierarchies > Protein families: metabolism > Peptidases and inhibitors
KEGG Orthology (KO) > Brite Hierarchies > Protein families: genetic information processing > Ubiquitin system
Enzymes > 3. Hydrolases > 3.4  Acting on peptide bonds (peptidases) > 3.4.19  Omega peptidases > 3.4.19.12  ubiquitinyl hydrolase 1
Peptidases and inhibitors > Cysteine peptidases > Family C19: ubiquitin-specific protease family
Ubiquitin system > Deubiquitinating enzyme (DUB) > Ubiquitin-specific proteases (UBPs) > UBP/USP

Genes in model organisms:
Homo sapiens (human): USP2
Mus musculus (house mouse): Usp2
Drosophila melanogaster (fruit fly): Usp2
Rattus norvegicus (rat): Usp2
Danio rerio (zebrafish): usp2a, usp2b

Cross-references:
GO: 0004843

References:
Allende-Vega N et al. MdmX is a substrate for the deubiquitinating enzyme USP2a. Oncogene 29:432-41 (2010) doi:10.1038/onc.2009.330
